Type: protein
Organism: Homo sapiens

Curated causal relations that act on it:
1. 2-oxoglutarate(2-) (small molecule) up-regulates the activity of [this protein] by chemical activation.
  Evidence (PMID 29981745): Histone lysine demethylases (KDMs) are 2-oxoglutarate-dependent dioxygenases (2-OGDDs) that regulate gene expression by altering chromatin structure.  2-OG is a central intermediate of the Krebs cycle, where it is produced by isocitrate dehydrogenase (IDH) isoenzymes 2 and 3.

Regulated entity: KDM5D
Identifier: Q9BY66
Protein name: Lysine-specific demethylase 5D